collagen beta-1,O-galactosyltransferase
KEGG ortholog K11703
Symbol: GLT25D
EC: 2.4.1.50

Reactions catalysed:
- UDP-alpha-D-galactose + Procollagen 5-hydroxy-L-lysine <=> UDP + 5-(D-Galactosyloxy)-L-lysine-procollagen (R03380)

Pathways:
- Lysine degradation (map00310)
- Other types of O-glycan biosynthesis (map00514)
- Metabolic pathways (map01100)

Diseases:
- Brain small vessel disease (H00877)

Functional classification:
- KEGG Orthology (KO) > Brite Hierarchies > Protein families: metabolism > Glycosyltransferases
- Enzymes > 2. Transferases > 2.4  Glycosyltransferases > 2.4.1  Hexosyltransferases > 2.4.1.50  procollagen galactosyltransferase
- Glycosyltransferases > O-Glycan biosynthesis > O-linked Gal type
- Glycosyltransferase reactions [br08203.html] > Galactosyltransferase reactions

Genes in model organisms:
- Homo sapiens (human): COLGALT2, COLGALT1
- Mus musculus (house mouse): Colgalt1, Colgalt2
- Drosophila melanogaster (fruit fly): CG31915
- Caenorhabditis elegans (nematode): D2045.9
- Rattus norvegicus (rat): Colgalt2, Colgalt1
- Danio rerio (zebrafish): colgalt2b, colgalt2a, cercam, colgalt1a, colgalt1b

Cross-references:
- GO: 0050211
- CAZy: GT25

References:
- Schegg B et al. Core glycosylation of collagen is initiated by two beta(1-O)galactosyltransferases. Mol Cell Biol 29:943-52 (2009) doi:10.1128/MCB.02085-07
